SYAP1 (synapse associated protein 1)
Signalling relations curated in SPIKE. Organism: Homo sapiens.

- Interacts with: ATP1A3 (IP) [PMID 16713569]; IMMT (IP) [PMID 16713569]